Curated chemical-gene interactions, Comparative Toxicogenomics Database
Organism: Sus scrofa

Interactions in context:
- the compound inhibits the reaction [Aldosterone results in increased activity of NFE2L2 protein] (PMID 24512358)

Compound: Thioctic Acid (MeSH D008063)
